Fungal TPP biosynthesis pathway
Phylogenomic and comparative analysis of the distribution and regulatory patterns of TPP riboswitches in fungi. Sumit Mukherjee, et al. Sci Rep. 2018;8:5563. PMC5882874, Figure 1

Fungal TPP biosynthesis pathway. TPP biosynthesis genes regulated by riboswitches are shown in blue. TPP biosynthesis genes that are not regulated by riboswitches in any organism are shown in red.

Text mining of the figure suggests these Homo sapiens genes: SAFB, NMT1, IMMT
